A compound

[Properties]
Formula: C10H17NO3
Exact mass: 199.1208
Mol weight: 199.25

[Classification]
Phytochemical compounds > Alkaloids > Alkaloids derived from ornithine > Pyrrolizidine alkaloids

The compound described above: Tussilagine
KEGG compound C10411

[Cross-references]
CAS: 80151-77-5
PubChem: 12597
ChEBI: 9782
KNApSAcK: C00002125
J-GLOBAL: J126.255F
